formic acid
Rattus norvegicus, Comparative Toxicogenomics Database, MeSH C030544

Formic acid results in increased activity of protein:
- Nos2, Nos3 (PMID 31199930)

Formic acid results in increased expression of mRNA:
- Nos3 (PMID 31199930)

Formic acid results in increased expression of protein:
- Nos3 (PMID 31199930)

Interactions in context:
- formic acid promotes the reaction [[TXNRD1 protein co-treated with NADP] results in increased abundance of Superoxides] (PMID 20457604)

Effects on cell and tissue processes:
- formic acid results in increased cGMP biosynthetic process, in Aorta (PMID 31199930)
- [Clay affects formate metabolic process] which results in decreased abundance of formic acid, in Serum (PMID 34517062)
- [ershiwuwei shanhu affects formate metabolic process] which affects the abundance of formic acid, in Serum (PMID 34517062)
- formic acid results in increased nitric oxide biosynthetic process, in Aorta (PMID 31199930)
- formic acid results in increased nitric-oxide synthase activity, in Aorta (PMID 31199930)
- formic acid inhibits the reaction [Calcium Chloride results in increased vasoconstriction], in Aorta, Endothelium, Vascular (PMID 31199930)
- formic acid inhibits the reaction [Norepinephrine results in increased vasoconstriction], in Aorta, Endothelium, Vascular (PMID 31199930)
- NS 2028 inhibits the reaction [formic acid inhibits the reaction [Norepinephrine results in increased vasoconstriction]], in Aorta, Endothelium, Vascular (PMID 31199930)
